Pathway figure: Milk thistle nano-micelle formulation promotes cell cycle arrest and apoptosis in hepatocellular carcinoma cells through modulating miR-155-3p /SOCS2 /PHLDA1 signaling axis
Paper: Milk thistle nano-micelle formulation promotes cell cycle arrest and apoptosis in hepatocellular carcinoma cells through modulating miR-155-3p /SOCS2 /PHLDA1 signaling axis. Saghar Rahnama, et al. BMC Complement Med Ther. 2023;23:337. PMC10521506, F10
Automatic matches of the figure's words to Homo sapiens gene names (unchecked): SOCS2, PHLDA1, LINC01093, BAX, TP53

Caption: A schematic representation of the predicted ceRNA pathway in a cancer cell treated with N-MT. As can be seen, N-MT-treated cancer cells witnessed an alteration in various genes expression that eventually leads to apoptosis of cancer cells. LINC01093 has been predicted to have an association with miR-155-3p which is decreased and result in the SOCS2 and PHLDA1 increment. (This figure was drawn by the BioRender site (https://app.biorender.com)
